Pathway figure: Putative model of pVHL-, B-Myb-, and HIF-2Alpha-mediated regulation of tumorigenesis
Paper: Parallel Regulation of von Hippel-Lindau Disease by pVHL-Mediated Degradation of B-Myb and Hypoxia-Inducible Factor α. Fumihiko Okumura, et al. Mol Cell Biol. 2016 Jun 15;36(12):1803-1817. PMC4907096, F8
Candidate Homo sapiens genes, from OCR of the figure and alias matching: VEGFA, VEGFD, TYR, SLC2A1, PGF, PDGFC, PDGFA, HIF3A, MYBL2, CFB, FKBP1B, PDGFD, ARNT, EPAS1, VEGFC, ARNT2, PDGFB, VEGFB, HIF1A

Caption: Putative model of pVHL-, B-Myb-, and HIF-2α-mediated regulation of tumorigenesis. HIF-2α is regulated by pVHL and stabilized under certain conditions (for example, hypoxia), thereby preventing tumorigenesis. pVHL deficiency causes accumulation of HIF-2α, resulting in tumorigenesis by constitutive induction of downstream target molecules, including the VEGF, GLUT1, and PDGF genes. B-Myb inhibits HIF-2α-dependent tumorigenesis by regulating the expression of specific genes, including the CFB, FKBP1B, and SEPT6 genes. VEGF- and PDGF-dependent tyrosine phosphorylation of B-Myb prevents its degradation mediated by pVHL, suggesting the existence of a feedback loop to stabilize B-Myb when the HIF pathway is activated. B-Myb deficiency causes the upregulation of tumorigenesis-related proteins. These proteins cooperate with the constitutively active HIF pathway and accelerate tumor development.
